Ortholog: trypanothione synthetase/amidase
KEGG ortholog K01833
Symbol: TRYS
EC: 6.3.1.9, 3.5.1.-

## Reactions catalysed
ATP + Glutathione + Spermidine <=> ADP + Orthophosphate + Glutathionylspermidine (R01917)
Glutathionylspermidine + H2O <=> Glutathione + Spermidine (R01918)
ATP + Glutathionylspermidine + Glutathione <=> ADP + Orthophosphate + Trypanothione (R03822)
Trypanothione + H2O <=> Glutathione + Glutathionylspermidine (R08350)
Homotrypanothione + H2O <=> Glutathione + Glutathionylaminopropylcadaverine (R08351)
ATP + Glutathione + Spermine <=> ADP + Orthophosphate + Glutathionylspermine (R08352)
ATP + Glutathione + Glutathionylspermine <=> ADP + Orthophosphate + Bis(glutathionyl)spermine (R08353)
ATP + Glutathione + Aminopropylcadaverine <=> ADP + Orthophosphate + Glutathionylaminopropylcadaverine (R08354)
ATP + Glutathione + Glutathionylaminopropylcadaverine <=> ADP + Orthophosphate + Homotrypanothione (R08355)

## Pathways
Glutathione metabolism (map00480)
Metabolic pathways (map01100)

## Functional classification
Enzymes > 6. Ligases > 6.3  Forming carbon-nitrogen bonds > 6.3.1  Acid-D-ammonia (or amine) ligases (amide synthases) > 6.3.1.9  trypanothione synthase

## Cross-references
GO: 0047479

## References
Tetaud E et al. Cloning and characterization of the two enzymes responsible for trypanothione biosynthesis in Crithidia fasciculata. J Biol Chem 273:19383-90 (1998) PMID:9677355
Oza SL et al. A single enzyme catalyses formation of Trypanothione from glutathione and spermidine in Trypanosoma cruzi. J Biol Chem 277:35853-61 (2002) doi:10.1074/jbc.M204403200
Oza SL et al. Properties of trypanothione synthetase from Trypanosoma brucei. Mol Biochem Parasitol 131:25-33 (2003) doi:10.1016/S0166-6851(03)00176-2
Oza SL et al. Trypanothione biosynthesis in Leishmania major. Mol Biochem Parasitol 139:107-16 (2005) doi:10.1016/j.molbiopara.2004.10.004
